Organism: Homo sapiens
Source: CellPhoneDB v5

Ligand -> receptor pairs (+ joins subunits):
GDF2+BMP15 -> BMPR1B+BMPR2+ACVR1B (ligand-receptor)
BMPR1B+BMPR2 -> BMPR1A (receptor-receptor)
BMP10 -> ACVRL1+ACVR2A (ligand-receptor; PMID 25136781)
BMP10 -> ACVRL1+BMPR2 (ligand-receptor; PMID 22710174)
BMP15 -> BMPR1B+BMPR2 (ligand-receptor; PMID 22710174, 12419820)
BMP2 -> BMPR1A+BMPR2 (ligand-receptor; PMID 22710174)
BMP2 -> BMPR1B+BMPR2 (ligand-receptor; PMID 22710174)
BMP2 -> BMPR1A+ACVR2A (ligand-receptor; PMID 22710174)
BMP2 -> BMPR1A+ACVR2B (ligand-receptor; PMID 22710174)
BMP2 -> BMPR1B+ACVR2A (ligand-receptor; PMID 22710174)
BMP2 -> BMPR1B+ACVR2B (ligand-receptor; PMID 22710174)
BMP4 -> BMPR1A+BMPR2 (ligand-receptor; PMID 22710174)
BMP4 -> BMPR1B+BMPR2 (ligand-receptor; PMID 22710174)
BMP4 -> BMPR1A+ACVR2A (ligand-receptor; PMID 22710174)
BMP4 -> BMPR1A+ACVR2B (ligand-receptor; PMID 22710174)
BMP4 -> BMPR1B+ACVR2A (ligand-receptor; PMID 22710174)
BMP4 -> BMPR1B+ACVR2B (ligand-receptor; PMID 22710174)
BMP7 -> ACVR1+BMPR2 (ligand-receptor; PMID 22710174)
BMP7 -> ACVR1+ACVR2A (ligand-receptor; PMID 22710174)
BMP7 -> ACVR1+ACVR2B (ligand-receptor; PMID 22710174)
BMP7 -> BMPR1A+BMPR2 (ligand-receptor; PMID 22710174)
BMP7 -> BMPR1B+BMPR2 (ligand-receptor; PMID 22710174)
BMP7 -> BMPR1A+ACVR2A (ligand-receptor; PMID 22710174)
BMP7 -> BMPR1A+ACVR2B (ligand-receptor; PMID 22710174)
BMP7 -> BMPR1B+ACVR2A (ligand-receptor; PMID 22710174)
BMP7 -> BMPR1B+ACVR2B (ligand-receptor; PMID 22710174)
BMP5 -> ACVR1+BMPR2 (ligand-receptor; PMID 22710174)
BMP5 -> ACVR1+ACVR2A (ligand-receptor; PMID 22710174)
BMP5 -> ACVR1+ACVR2B (ligand-receptor; PMID 22710174)
BMP5 -> BMPR1A+BMPR2 (ligand-receptor; PMID 22710174)
BMP5 -> BMPR1B+BMPR2 (ligand-receptor; PMID 22710174)
BMP5 -> BMPR1A+ACVR2A (ligand-receptor; PMID 22710174)
BMP5 -> BMPR1A+ACVR2B (ligand-receptor; PMID 22710174)
BMP5 -> BMPR1B+ACVR2A (ligand-receptor; PMID 22710174)
BMP5 -> BMPR1B+ACVR2B (ligand-receptor; PMID 22710174)
BMP6 -> ACVR1+BMPR2 (ligand-receptor; PMID 22710174)
BMP6 -> ACVR1+ACVR2A (ligand-receptor; PMID 22710174)
BMP6 -> ACVR1+ACVR2B (ligand-receptor; PMID 22710174)
BMP6 -> BMPR1A+BMPR2 (ligand-receptor; PMID 22710174)
BMP6 -> BMPR1B+BMPR2 (ligand-receptor; PMID 22710174)
BMP6 -> BMPR1A+ACVR2A (ligand-receptor; PMID 22710174)
BMP6 -> BMPR1A+ACVR2B (ligand-receptor; PMID 22710174)
BMP6 -> BMPR1B+ACVR2A (ligand-receptor; PMID 22710174)
BMP6 -> BMPR1B+ACVR2B (ligand-receptor; PMID 22710174)
BMP8A -> ACVR1+BMPR2 (ligand-receptor; PMID 22710174)
BMP8A -> ACVR1+ACVR2A (ligand-receptor; PMID 22710174)
BMP8A -> ACVR1+ACVR2B (ligand-receptor; PMID 22710174)
BMP8A -> BMPR1A+BMPR2 (ligand-receptor; PMID 22710174)
BMP8A -> BMPR1B+BMPR2 (ligand-receptor; PMID 22710174)
BMP8A -> BMPR1A+ACVR2A (ligand-receptor; PMID 22710174)
BMP8A -> BMPR1A+ACVR2B (ligand-receptor; PMID 22710174)
BMP8A -> BMPR1B+ACVR2A (ligand-receptor; PMID 22710174)
BMP8A -> BMPR1B+ACVR2B (ligand-receptor; PMID 22710174)

Ligand-side genes: BMP10 (Bone morphogenetic protein 10); BMP15 (Bone morphogenetic protein 15); BMP2 (Bone morphogenetic protein 2); BMP4 (Bone morphogenetic protein 4); BMP5 (Bone morphogenetic protein 5); BMP6 (Bone morphogenetic protein 6); BMP7 (Bone morphogenetic protein 7); BMP8A (Bone morphogenetic protein 8A); BMPR1B (Bone morphogenetic protein receptor type-1B); BMPR2 (Bone morphogenetic protein receptor type-2); GDF2 (Growth/differentiation factor 2)
Receptor genes: ACVR1 (Activin receptor type-1); ACVR1B (Activin receptor type-1B); ACVR2A (Activin receptor type-2A); ACVR2B (Activin receptor type-2B); ACVRL1 (Activin receptor type-1-like); BMPR1A (Bone morphogenetic protein receptor type-1A); BMPR1B (Bone morphogenetic protein receptor type-1B); BMPR2 (Bone morphogenetic protein receptor type-2)

Signalling family: Signaling by BMP